Organisms with evidence: Fischerella ambigua UTEX 1903, Fischerella muscicola UTEX 1829, bacterium
Source: MetaCyc
The source copy stores no step order; order and directions below are inferred from shared metabolites.

Reaction steps:
1. L-tryptophan + D-ribulose 5-phosphate => (2S)-3-(1H-indol-3-yl)-2-isocyanopropanoate + hydroxyacetone + phosphate + formaldehyde + H2O + H+ (EC 4.1.99.25)
   enzyme: L-tryptophan isonitrile synthase [Fischerella ambigua UTEX 1903], encoded by ambI2 (V5TES5), ambI1 (V5TF65)
   enzyme: L-tryptophan isonitrile synthase [Fischerella muscicola UTEX 1829], encoded by fimH1 (A0A1L1VVZ0)
   enzyme: L-tryptophan isonitrile synthase [bacterium], encoded by isnA (Q108L3)
2. (2S)-3-(1H-indol-3-yl)-2-isocyanopropanoate + 2-oxoglutarate + oxygen + H+ => 3-[(Z)-2-isocyanoethenyl]-1H-indole + succinate + 2 CO2 + H2O (EC 1.14.20.11)
   enzyme: L-tryptophan isonitrile desaturase/decarboxylase (3-[(Z)-2-isocyanoethenyl]-1H-indole-forming) [Fischerella ambigua UTEX 1903], encoded by ambI3 (V5TD18); cofactors: Fe2+
   enzyme: L-tryptophan isonitrile desaturase/decarboxylase (3-[(Z)-2-isocyanoethenyl]-1H-indole-forming) [Fischerella muscicola UTEX 1829], encoded by fimH3 (A0A1L1VVY9)
3. 3-[(Z)-2-isocyanoethenyl]-1H-indole + geranyl diphosphate => 3-geranyl-3-[(Z)-2-isocyanoethenyl]-1H-indole + diphosphate (EC 2.5.1.146)
   enzyme: 3-[(Z)-2-isocyanoethenyl]-1H-indole geranyltransferase [Fischerella muscicola UTEX 1829], encoded by fimD (A0A1L1VVZ8)
   enzyme: 3-[(Z)-2-isocyanoethenyl]-1H-indole geranyltransferase [Fischerella ambigua UTEX 1903], encoded by famD2 (V5TDZ4)
4. 3-geranyl-3-[(Z)-2-isocyanoethenyl]-1H-indole => 12-epi-hapalindole U (EC 5.5.1.32)
   enzyme: 12-epi-hapalindole U synthase [Fischerella ambigua UTEX 1903], encoded by famC1 (A0A076N4W8); cofactors: Ca2+

Genes (9): ambI2, fimH1, isnA, ambI1, ambI3, fimH3, fimD, famD2, famC1

This is the pathway 12-epi-hapalindole biosynthesis

Identifier: PWY-7959
Pathway class: Toxin Biosynthesis
Expected taxonomic range: Hapalosiphonaceae
Key reactions: 12-epi-hapalindole U synthase
